# SLC5A7
Organism: Homo sapiens
Protein name: High affinity choline transporter 1

Ligands in cell-cell communication lists:
Adenosine: listed by MetaLinksDB; metabolite activation; score 618
Choline: listed by MEBOCOST; metabolite transporter